D-galactose transport system permease protein
KEGG ortholog K24710

[Functional classification]
* KEGG Orthology (KO) > Brite Hierarchies > Protein families: signaling and cellular processes > Transporters
* Transporters > ABC transporters, prokaryotic type > Saccharide, polyol, and lipid transporters > D-Galactose transporter

[Cross-references]
* COG: COG1173
* TC: 3.A.1

[References]
* Tastensen JB et al. D-galactose catabolism in archaea: operation of the DeLey-Doudoroff pathway in Haloferax volcanii. FEMS Microbiol Lett 367:fnaa029 (2020) doi:10.1093/femsle/fnaa029
